EC 3.7.1.22: 3D-(3,5/4)-trihydroxycyclohexane-1,2-dione acylhydrolase (decyclizing)

Reaction catalysed:
- 3D-3,5/4-trihydroxycyclohexane-1,2-dione + H2O = 5-deoxy-D-glucuronate + H(+)
Other names: THcHDO hydrolase
Comments:
- The enzyme, found in the bacterium Bacillus subtilis, is part of the myo-inositol degradation pathway leading to acetyl-CoA.
- Formerly EC 3.7.1.n2.
Class: Hydrolases (EC 3.-.-.-) > Acting on carbon-carbon bonds (EC 3.7.-.-) > In ketonic substances (EC 3.7.1.-)
Rhea reactions: 3D-3,5/4-trihydroxycyclohexane-1,2-dione + H2O = 5-deoxy-D-glucuronate + H(+) (RHEA:25836)
Cofactors recorded on its proteins: Mg(2+) (25), thiamine diphosphate (25)
Pathways recorded on its proteins:
- Polyol metabolism; myo-inositol degradation into acetyl-CoA; acetyl-CoA from myo-inositol (25)

Swiss-Prot proteins (25 in 24 organisms):
- Bacillus anthracis: iolD (Q81QB5)
- Bacillus anthracis (strain A0248): iolD (C3PAZ3)
- Bacillus anthracis (strain CDC 684 / NRRL 3495): iolD (C3LHY1)
- Bacillus cereus (strain 03BB102): iolD (C1EVJ3)
- Bacillus cereus (strain AH820): iolD (B7JPM3)
- Bacillus cereus (strain ZK / E33L): iolD1 (Q63B73), iolD2 (Q4V1F5)
- Bacillus licheniformis (strain ATCC 14580 / DSM 13 / JCM 2505 / CCUG 7422 / NBRC 12200 / NCIMB 9375 / NCTC 10341 / NRRL NRS-1264 / Gibson 46): iolD (Q65D03)
- Bacillus subtilis (strain 168): iolD (P42415)
- Bacillus thuringiensis (strain Al Hakam): iolD (A0REB6)
- Bacillus thuringiensis subsp. konkukian (strain 97-27): iolD (Q6HIK2)
- Bacillus velezensis (strain DSM 23117 / BGSC 10A6 / LMG 26770 / FZB42) (Bacillus amyloliquefaciens subsp. plantarum): iolD (A7ZAH8)
- Clostridium botulinum (strain Alaska E43 / Type E3): iolD (B2V4K0)
- Clostridium botulinum (strain Eklund 17B / Type B): iolD (B2TJ86)
- Clostridium perfringens (strain 13 / Type A): iolD (Q8XP76)
- Clostridium perfringens (strain ATCC 13124 / DSM 756 / JCM 1290 / NCIMB 6125 / NCTC 8237 / Type A): iolD (Q0TUZ2)
- Clostridium tetani (strain Massachusetts / E88): iolD (Q898E8)
- Geobacillus kaustophilus (strain HTA426): iolD (Q5KYR0)
- Geobacillus thermodenitrificans (strain NG80-2): iolD (A4IPB6)
- Halalkalibacterium halodurans (strain ATCC BAA-125 / DSM 18197 / FERM 7344 / JCM 9153 / C-125) (Bacillus halodurans): iolD (Q9KAG9)
- Lacticaseibacillus casei (Lactobacillus casei): iolD (A5YBJ6)
- Listeria innocua serovar 6a (strain ATCC BAA-680 / CLIP 11262): iolD (Q92EQ4)
- Listeria monocytogenes serotype 4b (strain F2365): iolD (Q723S8)
- Listeria monocytogenes serovar 1/2a (strain ATCC BAA-679 / EGD-e): iolD (Q8Y9Y1)
- Shouchella clausii (strain KSM-K16) (Alkalihalobacillus clausii): iolD (Q5WKY8)
